Auxin transport

Organism: Oryza sativa
Source: Plant Reactome R-OSA-8868860; GO: auxin transport (GO:0060918)

Parent pathway: Hormone signaling, transport, and metabolism
Child pathways:
- Polar auxin transport
- Intracellular auxin transport

Participating genes (sub-pathways included) (21): OS11G0122800, Os01g0643300, Os01g0802700, Os01g0818000, Os02g0743400, Os05g0481900, Os05g0576900, Os06g0232300, Os07g0300200, Os08g0191000, Os08g0529000, Os08g0561500, Os09g0491740, Os09g0505400, Os09g0554300, Os09g0555100, Os11g0137000, PIN1D, PIN2, PIN8, YSL15